Pathway figure: Snapshot of Colorectal Cancer Atlas features
Paper: Colorectal cancer atlas: An integrative resource for genomic and proteomic annotations from colorectal cancer cell lines and tissues. David Chisanga, et al. Nucleic Acids Res. 2016 Jan 4;44(Database issue):D969-D974. PMC4702801, F1
Candidate Homo sapiens genes, from OCR of the figure and alias matching: CA1, PTMS, LAT

Caption: Snapshot of Colorectal Cancer Atlas features. An overview of proteomic and genomic data features for APC gene is displayed. A user can query the database using a gene symbol or a protein name. A gene information page will provide the users with details pertaining to protein domains, post-translational modifications (PTM), reported mutations in cell lines/tissues, quantitative protein expression, pathway, protein–protein interaction (PPI) and cell line drug sensitivity.
